Pathway: 1-deoxy-D-xylulose 5-phosphate biosynthesis
Organism: Pseudomonas fluorescens (strain ATCC BAA-477 / NRRL B-23932 / Pf-5)

Class: Metabolic intermediate biosynthesis

Sub-pathway: 1-deoxy-D-xylulose 5-phosphate from D-glyceraldehyde 3-phosphate and pyruvate
Step 1 of 1: 1-deoxy-D-xylulose-5-phosphate synthase, gene dxs (PFL_5510), UniProt Q4K5A5, EC 2.2.1.7
  D-glyceraldehyde 3-phosphate + pyruvate + H(+) = 1-deoxy-D-xylulose 5-phosphate + CO2 [RHEA:12605]
  Cofactors: Mg(2+), thiamine diphosphate
  Function: Catalyzes the acyloin condensation reaction between C atoms 2 and 3 of pyruvate and glyceraldehyde 3-phosphate to yield 1-deoxy-D-xylulose-5-phosphate (DXP).
  Evidence for the pathway: by sequence model
